D-arabinitol 2-dehydrogenase
KEGG ortholog K17738
Symbol: ARD
EC: 1.1.1.250

[Reactions catalysed]
  D-Arabitol + NAD+ <=> D-Ribulose + NADH + H+ (R07134)

[Pathways]
  Pentose and glucuronate interconversions (map00040)
  Metabolic pathways (map01100)

[Functional classification]
  Enzymes > 1. Oxidoreductases > 1.1  Acting on the CH-OH group of donors > 1.1.1  With NAD+ or NADP+ as acceptor > 1.1.1.250  D-arabinitol 2-dehydrogenase

[Cross-references]
  GO: 0047038

[References]
  Wong B et al. D-arabitol metabolism in Candida albicans: studies of the biosynthetic pathway and the gene that encodes NAD-dependent D-arabitol dehydrogenase. J Bacteriol 175:6314-20 (1993) PMID:8407803
  Quong MW et al. Identification, purification, and characterization of a D-arabinitol-specific dehydrogenase from Candida tropicalis. Biochem Biophys Res Commun 196:1323-9 (1993) PMID:8250887
